Drug group: Nelitolimod
KEGG drug group DG03303

Members
D12855  Nelitolimod (USAN)
D12856  Nelitolimod sodium (USAN)
